Curated chemical-gene interactions, Comparative Toxicogenomics Database
Organism: Homo sapiens

The compound results in decreased expression of mRNA:
- HEY1 (PMID 21036696)

Compound: benzyloxycarbonyl-leucyl-leucyl-norleucinal (MeSH C523462)
